ITGB5: innate immunity interactions
Curated in InnateDB. Organism: Homo sapiens.

ITGB5 interacts with GNB2L1 (physical association). two hybrid, PMID 9442085
ITGB5 interacts with TLN1 (physical association). anti bait coimmunoprecipitation, smooth muscle cell, aorta smooth muscle cell line, PMID 22025551
ITGB5 physically interacts with SNTA1 (physical interaction). peptide array, PMID 15123239; unspecified method, PMID 15123239